Proposed model for miR-146a-mediated activation of WAVE2 expression and enhancement of phagocytosis in endotoxin-stimulated macrophages
MiR-146a activates WAVE2 expression and enhances phagocytosis in lipopolysaccharide-stimulated RAW264.7 macrophages. Zhongwei Cao, et al. Am J Transl Res. 2015;7(8):1467-1474. PMC4568802, F4

Proposed model for miR-146a-mediated activation of WAVE2 expression and enhancement of phagocytosis in endotoxin-stimulated macrophages. Under conditions of endotoxin stimulation, miR146a is rapidly induced by the TLR4-mediated signaling pathway in macrophages, leading to upregulation of WAVE2, which in turn promotes cytoskeletal reorganization/phagocytic cup formation and subsequent phagocytosis of pathogens.

Candidate Homo sapiens genes, from OCR of the figure and alias matching: IRF6, TLR4, WASF2
